FOXM1: pathway-derived functional interactions
Reactome functional interaction network. Organism: Homo sapiens.

- FOXM1 acts on [activation, same complex, shared input] CDKN2A.
- FOXM1 is acted on by [activation, catalysis] CCNA2, CCNB1, CDK1, CDK2.
- FOXM1 is acted on by [activation] CCND1, CCNE1, CDK4, CHEK2, GSK3A, MAP2K1.
- FOXM1 is acted on by [catalysis] PPP2R2A.
- FOXM1 is acted on by [expression control] E2F4, USF1.
- FOXM1 is functionally linked, without direction, to [same complex, shared input] CREBBP, EP300, LIN37, LIN52, LIN54, LIN9, MYBL2, NPM1, ONECUT1, PLK1, RBBP4, SP1.
- FOXM1 is functionally linked, without direction, to [same complex] RB1.